# Mesophyll, floral abscission zone

Organism: Arabidopsis thaliana
Source: GreenCells
Tissue: floral abscission zone

Markers from single-cell data (lncRNA) (12):
- AT3G06355 (ncRNA)
- ATHA_LNC000532
- AT1G67365 (ncRNA)
- STRG.5933
- ATHA_LNC000730
- ATHA_LNC000618
- ATHA_LNC000167
- STRG.7041
- STRG.17604
- AT1G07128 (ncRNA)
- ATHA_LNC000173
- STRG.10968
